A KEGG ortholog group

## Reactions catalysed
- ATP + L-Glutamate + L-Cysteine <=> ADP + Orthophosphate + gamma-L-Glutamyl-L-cysteine (R00894)
- ATP + L-Glutamate + (S)-2-Aminobutanoate <=> ADP + Orthophosphate + gamma-L-Glutamyl-L-2-aminobutyrate (R10993)

## Pathways
- Cysteine and methionine metabolism (map00270)
- Glutathione metabolism (map00480)
- Metabolic pathways (map01100)
- Biosynthesis of cofactors (map01240)
- Ferroptosis (map04216)

## Modules
- Glutathione biosynthesis, glutamate => glutathione (M00118)

## Diseases
- Myocardial infarction (H01730)

Name of this ortholog: glutamate---cysteine ligase regulatory subunit
KEGG ortholog K11205
Symbol: GCLM

## Genes in model organisms
- Homo sapiens (human): GCLM
- Mus musculus (house mouse): Gclm
- Drosophila melanogaster (fruit fly): Gclm
- Caenorhabditis elegans (nematode): E01A2.1
- Rattus norvegicus (rat): Gclm
- Danio rerio (zebrafish): gclm
- Schizosaccharomyces pombe (fission yeast): gcs2

## References
- Gipp JJ et al. Cloning and sequencing of the cDNA for the light subunit of human liver gamma-glutamylcysteine synthetase and relative mRNA levels for heavy and light subunits in human normal tissues. Biochem Biophys Res Commun 206:584-9 (1995) PMID:7826375
- Yang Y et al. Initial characterization of the glutamate-cysteine ligase modifier subunit Gclm(-/-) knockout mouse. Novel model system for a severely compromised oxidative stress response. J Biol Chem 277:49446-52 (2002) doi:10.1074/jbc.M209372200
